# 27-O-demethylrifamycin SV methyltransferase
EC 2.1.1.315
Class: Transferases > Transferring one-carbon groups > Methyltransferases
Systematic name: S-adenosyl-L-methionine:27-O-demethylrifamycin-SV 27-O-methyltransferase
Also called: AdoMet:27-O-demethylrifamycin SV methyltransferase

[Reaction]
S-adenosyl-L-methionine + 27-O-demethylrifamycin SV = S-adenosyl-L-homocysteine + rifamycin SV

[Reactions in KEGG]
S-Adenosyl-L-methionine + 27-O-Demethylrifamycin SV <=> S-Adenosyl-L-homocysteine + Rifamycin (R06998)

[Substrates]
S-adenosyl-L-methionine; 27-O-demethylrifamycin SV

[Products]
S-adenosyl-L-homocysteine; rifamycin SV

[Pathways]
Biosynthesis of ansamycins (map01051)
Biosynthesis of secondary metabolites (map01110)

[Comment]
The enzyme, characterized from the bacterium Amycolatopsis mediterranei, is involved in biosynthesis of the antitubercular drug rifamycin B.

[Orthologs]
27-O-demethylrifamycin SV methyltransferase (rif14, K15467)

[History]
EC 2.1.1.315 created 2015

[References]
Xu J et al. Isolation and characterization of 27-O-demethylrifamycin SV methyltransferase provides new insights into the post-PKS modification steps during the biosynthesis of the antitubercular drug rifamycin B by Amycolatopsis mediterranei S699. Arch Biochem Biophys 411:277-88 (2003) PMID:12623077
